Chorismate biosynthesis in Tropheryma whipplei (strain TW08/27) (Whipple's bacillus)

Class: Metabolic intermediate biosynthesis

Sub-pathway: chorismate from D-erythrose 4-phosphate and phosphoenolpyruvate
Step 2 of 7: 3-dehydroquinate synthase, gene aroB (TW399), UniProt Q83HU4, EC 4.2.3.4
  7-phospho-2-dehydro-3-deoxy-D-arabino-heptonate = 3-dehydroquinate + phosphate [RHEA:21968]
  Cofactors: NAD(+), Co(2+), Zn(2+)
  Location: Cytoplasm
  Function: Catalyzes the conversion of 3-deoxy-D-arabino-heptulosonate 7-phosphate (DAHP) to dehydroquinate (DHQ).
  Evidence for the pathway: by sequence model
Step 6 of 7: 3-phosphoshikimate 1-carboxyvinyltransferase, gene aroA (TW194), UniProt Q83I86, EC 2.5.1.19
  3-phosphoshikimate + phosphoenolpyruvate => 5-O-(1-carboxyvinyl)-3-phosphoshikimate + phosphate [RHEA:21256]
  Location: Cytoplasm
  Function: Catalyzes the transfer of the enolpyruvyl moiety of phosphoenolpyruvate (PEP) to the 5-hydroxyl of shikimate-3-phosphate (S3P) to produce enolpyruvyl shikimate-3-phosphate and inorganic phosphate.
  Evidence for the pathway: by sequence model
Step 7 of 7: Chorismate synthase, gene aroC (TW397), UniProt Q83HU6, EC 4.2.3.5
  5-O-(1-carboxyvinyl)-3-phosphoshikimate = chorismate + phosphate [RHEA:21020]
  Cofactors: FMNH2
  Function: Catalyzes the anti-1,4-elimination of the C-3 phosphate and the C-6 proR hydrogen from 5-enolpyruvylshikimate-3-phosphate (EPSP) to yield chorismate, which is the branch point compound that serves as the starting substrate for the three terminal pathways of aromatic amino acid biosynthesis. This reaction introduces a second double bond into the aromatic ring system.
  Evidence for the pathway: by sequence model
